4-cyclohexyloxy-2-(1-(4-(4-methoxy-benzenesulfonyl)piperazin-1-yl)ethyl)quinazoline
Homo sapiens, Comparative Toxicogenomics Database, MeSH C507255

Interactions in context:
- 4-cyclohexyloxy-2-(1-(4-(4-methoxy-benzenesulfonyl)piperazin-1-yl)ethyl)quinazoline results in increased folding of and results in increased localization of and results in increased activity of CFTR protein mutant form (PMID 21602569)
